Narrative review of the relationship between TGFB signaling and gynecological malignant tumor
A narrative review of the relationship between TGF-β signaling and gynecological malignant tumor. Fangyuan Luo, et al. Ann Transl Med. 2021 Oct;9(20):1601. PMC8576662, F1

The role of TGF-β signaling pathway in cancer. In the SMAD-dependent pathway (right), TGF-β binds to TGFβR-II and phosphorylates TGFβR-I, which activates SMAD2 and SMAD3. The activated SMAD2/3 forms a complex with SMAD4, which enters the nucleus in the early and advanced stages of tumorigenesis, interacts with various transcription factors and transcription co-activators, and regulates the transcription of the target gene. SMAD7 antagonizes TGF-β-delivery signals by blocking SMAD2/3 activation and interfering with the formation of the SMAD2/3/4 complex. In the SMAD-independent pathway (left), TGF-β signaling can also regulate cellular responses through non-SMAD signaling pathways, such as p38/MAPK, ERK/MAPK, NF-κB, JNK, PI3K/AKT, and RhoA-Rock1, etc. TGF-β, transforming growth factor-β.
